Plant Extracts (part 1 of 4)
Mus musculus, Comparative Toxicogenomics Database, MeSH D010936

Plant Extracts results in increased expression of mRNA:
- Ahr, Axin2, Capn1, Cbr1, Ccn4, Cd44, Cyp1a2, Gipc2, Glul, Gpx2, Gstm3, Ihh, Myc, Nqo1, Nr1i2, Nr1i3, Nupr1, Pla2g2a, Rrm2, Src, Wnt5a (PMID 23262642)
- Cat, Gpx1, Sod1, Sod2, Txn1, Txnrd2 (PMID 25236610)
- Cebpa, Pparg, Slc2a4, Srebf1 (PMID 18534569)
- Cyp2b10, Cyp2c29, Cyp3a11, Gstm2 (PMID 22178802)
- Fabp1, Fabp4, Lpl, Ppara (PMID 21392566)
- Gclc, Gpx3, Gpx4, Gsr (PMID 27163856)
- Il12b, Il1b, Tnf (PMID 23108216)
- Thbs1, Timp1, Timp2 (PMID 23232078)
- Gsta2, Gsto1 (PMID 28315776)
- Ifng, Tbx21 (PMID 20580249)
- Shc1, Sirt1 (PMID 23993977)
- Cpt1a (PMID 23684756)
- Cyp1a1 (PMID 21908763)
- Hmox1 (PMID 31029725)
- Il13 (PMID 21203431)
- Mki67 (PMID 22143989)
- Por (PMID 26115596)
- Retn (PMID 27918843)

Plant Extracts results in increased expression of protein:
- Axl, Ccl12, Ccl25, Csf2, Cx3cl1, Cxcl10, Il4, Il6, Tnfsf8 (PMID 24647110)
- Gclc, Gsta1, Gsta2, Gsta3, Gstm1, Gstm2 (PMID 15570060)
- Ifng, Il10, Il13, Il17a, Il22, Il5 (PMID 22491429)
- Cd40, Cd80, Cd86, Il1b, Tnf (PMID 23108216)
- Adipoq, Lipe, Pnpla2, Ucp2 (PMID 20132043)
- Esr1, Esr2, Fshb, Gper1 (PMID 29360751)
- Bax, Casp3 (PMID 20869020)
- Myod1, Myog (PMID 31706954)
- Pdx1, Pparg (PMID 24036142)
- Shc1, Sirt1 (PMID 23993977)
- Sod1, Sod2 (PMID 25236610)
- Cat (PMID 19234957)
- Cyp1a1 (PMID 26947597)
- Glul (PMID 23262642)
- H2ax (PMID 24595819)
- Hmox1 (PMID 24213006)
- Nfe2l2 (PMID 23352929)
- Nqo1 (PMID 26473469)

Plant Extracts results in decreased expression of protein:
- Atf6, Casp3, Casp9, Hspa5, Krt18, Ptgs2, Trp53 (PMID 23994094)
- Axl, Gas6, Il3 (PMID 24647110)
- Bcl2, Bcl2l1, Birc5 (PMID 20653974)
- Mc1r, Mitf, Tyrp1 (PMID 24380755)
- Ccnd1, Cdk4 (PMID 21429724)
- Cd36, Pparg (PMID 19330881)
- Fasn, Srebf1 (PMID 22967722)
- Lgals3, Vegfa (PMID 25882088)
- Nos2, Tnf (PMID 16133999)
- Adipoq (PMID 27918843)
- Ccl17 (PMID 24216625)
- Cebpa (PMID 21511020)
- Cebpb (PMID 24036142)
- Fabp4 (PMID 23810795)
- Hmox1 (PMID 24161486)
- Il2 (PMID 28344896)
- Il6 (PMID 16243974)
- Tnfrsf1a (PMID 31306686)

Plant Extracts results in increased phosphorylation of protein:
- Akt1, Akt2, Bad, Cav1, Crk, Foxo1, Foxo3, Gab2, Map2k2, Ppp1ca, Ppp2r1a, Prkaca, Prkcz, Pten, Raf1, Rasgrf1, Shc1 (PMID 31306686)
- Lipe, Mapk1, Mapk3 (PMID 20132043)
- Chek1, Chek2 (PMID 24595819)
- Insr, Irs1 (PMID 18534569)
- Mapk8, Mapk9 (PMID 25449124)
- Acaca (PMID 27916511)
- Stat6 (PMID 21203431)

Plant Extracts results in decreased expression of mRNA:
- Fgf2, Mmp2, Mmp9, Vegfa (PMID 23232078)
- Bcl2, Bcl2l1, Birc5 (PMID 20653974)
- Fas, Srebf1, Tnf (PMID 22445738)
- Adipoq, Fasn (PMID 23810795)
- Cebpa, Pparg (PMID 21511020)
- Dlc1, Hnf4a (PMID 23262642)
- Gata3, Il4 (PMID 20580249)
- Bax (PMID 23994094)
- Cd36 (PMID 19330881)
- Cyp1a2 (PMID 18158835)
- Il6 (PMID 27918843)
- Mc1r (PMID 24380755)
- Tfap2a (PMID 23684756)
- Tgfb1 (PMID 27884791)

Plant Extracts results in decreased phosphorylation of protein:
- Acly, Chuk, Eif4e, Eif4ebp1, EIF4G, Gsk3a, Gsk3b, Ikbkb, Ikbkg, Irs1, Mapk3, Mtor, Prkaa1, Prkab1, Prkcq, Ptpn11, Tsc2 (PMID 31306686)
- Akt1 (PMID 22144737)

Plant Extracts results in increased activity of protein:
- Casp2, Casp8, Casp9 (PMID 24991116)
- Casp3, Casp7 (PMID 19329757)
- Nfe2l2, Nqo1 (PMID 15570060)
- Ahr (PMID 17869316)
- Cat (PMID 20355050)
- Cs (PMID 31306686)
- Gpt (PMID 24647110)
- Nr1i2 (PMID 14742670)
- Nr1i3 (PMID 23850985)
- Pparg (PMID 23993593)

Plant Extracts results in decreased activity of protein:
- Mmp2, Mmp9, Plau (PMID 22144737)
- Cyp1a1, Cyp1b1 (PMID 19329757)
- Gsk3b, Tyr (PMID 24380755)
- Ache (PMID 16755009)
- Cat (PMID 15173996)
- Gpd1 (PMID 21511020)
- Ptpn1 (PMID 18534569)

Plant Extracts affects the expression of mRNA:
- Acaca, Fasn, Lpl, Ppara, Pparg, Srebf1 (PMID 25086370)

Plant Extracts results in increased secretion of protein:
- Il10, Il13, Il17a, Il5 (PMID 21804081)
- Ifng (PMID 20580249)
- Retn (PMID 27918843)

Plant Extracts affects the phosphorylation of protein:
- Gab1, Lipe, Map2k1, Rps6kb1, Stk11 (PMID 31306686)

Plant Extracts affects the expression of protein:
- Ifng, Il10, Il1b, Il6, Tnf (PMID 14686799)

Plant Extracts results in decreased secretion of protein:
- Adipoq (PMID 21511020)
- Il4 (PMID 20580249)
- Il6 (PMID 21600571)

Plant Extracts affects the localization of protein:
- Cdh1 (PMID 23262642)
- Nfe2l2 (PMID 24213006)
- Rela (PMID 23108216)

Plant Extracts affects the activity of protein:
- Nos2, Ptgs1, Ptgs2 (PMID 31306686)

Plant Extracts results in increased mutagenesis of gene:
- Ctnnb1 (PMID 23262642)
- Trp53 (PMID 22143989)

Plant Extracts results in increased cleavage of protein:
- Casp3 (PMID 23993977)

Plant Extracts results in increased expression of:
- Cd86 (PMID 23246459)

Plant Extracts affects the cleavage of protein:
- Ctnnb1 (PMID 23262642)

Plant Extracts results in decreased mutagenesis of gene:
- Hras (PMID 23262642)

Plant Extracts results in decreased expression of protein alternative form:
- Srebf1 (PMID 23810795)

Interactions in context:
- Plant Extracts inhibits the reaction [Carbon Tetrachloride results in decreased phosphorylation of ACACA protein] (PMID 27916511)
- bisphenol A diglycidyl ether inhibits the reaction [Plant Extracts inhibits the reaction [Aluminum Chloride results in increased expression of ACHE]] (PMID 25940660)
- Plant Extracts affects the reaction [Scopolamine affects the activity of ACHE protein] (PMID 26434561)
- Plant Extracts inhibits the reaction [Aluminum Chloride results in increased expression of ACHE] (PMID 25940660)
- Plant Extracts inhibits the reaction [Scopolamine results in increased activity of ACHE protein] (PMID 27717698)
- Plant Extracts inhibits the reaction [Scopolamine results in increased expression of ACHE mRNA] (PMID 26434561)
- Plant Extracts inhibits the reaction [Dietary Fats results in decreased expression of ADIPOQ mRNA] (PMID 20132043)
- [Sodium Glutamate co-treated with Plant Extracts] results in decreased expression of ADIPOQ mRNA (PMID 27918843)
- Plant Extracts inhibits the reaction [Dietary Fats results in decreased expression of ADRB3 mRNA] (PMID 20132043)
- AHR protein affects the susceptibility to [Plant Extracts results in increased activity of CYP1A1 protein] (PMID 21908763)
- AHR protein affects the susceptibility to [Plant Extracts results in increased expression of CYP1A1 mRNA] (PMID 21908763)
- Plant Extracts inhibits the reaction [Benzo(a)pyrene results in increased expression of AHR mRNA] (PMID 20869020)
- Plant Extracts inhibits the reaction [Benzo(a)pyrene results in increased expression of AHR protein] (PMID 20869020)
- Plant Extracts inhibits the reaction [Tetrachlorodibenzodioxin binds to AHR protein] (PMID 11853182)
- [Plant Extracts results in increased activity of AHR protein] which results in increased expression of CYP1A1 mRNA (PMID 21908763)
- Plant Extracts inhibits the reaction [Cadmium Chloride results in decreased activity of ALAD protein] (PMID 26663770)
- Plant Extracts inhibits the reaction [[cypermethrin co-treated with Chlorpyrifos] results in increased expression of ALPL protein] (PMID 15991261)
- Plant Extracts inhibits the reaction [[Arachidonic Acid co-treated with Iron] results in increased expression of ALT protein] (PMID 27916511)
- Plant Extracts inhibits the reaction [[Diethylnitrosamine co-treated with dicyclanil] results in increased expression of ARNT mRNA] (PMID 19182440)
- Plant Extracts inhibits the reaction [Carbon Tetrachloride results in increased expression of BAK1 protein] (PMID 23279844)
- [Plant Extracts co-treated with manganese chloride] affects the expression of BAX protein (PMID 26064043)
- Plant Extracts inhibits the reaction [Acetaminophen results in increased expression of BAX protein] (PMID 20355050)
- Plant Extracts inhibits the reaction [Benzo(a)pyrene results in increased expression of BAX protein] (PMID 28032951)
- Plant Extracts inhibits the reaction [Carbon Tetrachloride results in increased expression of BAX mRNA] (PMID 23279844, 23994094)
- Plant Extracts inhibits the reaction [Chlorpyrifos results in increased expression of BAX protein] (PMID 32120800)
- Plant Extracts inhibits the reaction [Malathion results in increased expression of BAX protein] (PMID 32120800)
- Plant Extracts inhibits the reaction [Scopolamine results in increased expression of BAX mRNA] (PMID 26434561)
- Plant Extracts inhibits the reaction [sodium arsenite results in increased expression of BAX protein] (PMID 27723467)
- TRP53 protein promotes the reaction [Plant Extracts inhibits the reaction [sodium arsenite results in increased expression of BAX protein]] (PMID 27723467)
- [Plant Extracts co-treated with manganese chloride] affects the expression of BCL2 protein (PMID 26064043)
- [Plant Extracts co-treated with Resveratrol] inhibits the reaction [9,10-Dimethyl-1,2-benzanthracene results in increased expression of BCL2 mRNA] (PMID 20103723)
- Plant Extracts inhibits the reaction [[Azoxymethane co-treated with Dextran Sulfate] results in increased expression of BCL2 protein] (PMID 25449198)
- Plant Extracts inhibits the reaction [Benzo(a)pyrene results in decreased expression of BCL2 protein] (PMID 28032951)
- Plant Extracts inhibits the reaction [Carbon Tetrachloride results in decreased expression of BCL2 mRNA] (PMID 23279844)
- Plant Extracts inhibits the reaction [Carbon Tetrachloride results in decreased expression of BCL2 protein] (PMID 23994094)
- Plant Extracts inhibits the reaction [sodium arsenite results in decreased expression of BCL2 protein] (PMID 27723467)
- TRP53 protein promotes the reaction [Plant Extracts inhibits the reaction [sodium arsenite results in decreased expression of BCL2 protein]] (PMID 27723467)
- salvianolic acid A inhibits the reaction [Plant Extracts results in decreased expression of BCL2L1 protein] (PMID 23993977)
- [Plant Extracts co-treated with Terpenes co-treated with ginsenoside Rg3] inhibits the reaction [Chlorodiphenyl (54% Chlorine) results in decreased expression of BDNF protein] (PMID 24394491)
- Plant Extracts inhibits the reaction [Scopolamine results in decreased expression of BDNF mRNA] (PMID 26434561)
- Plant Extracts inhibits the reaction [Acetaminophen results in increased expression of BID protein] (PMID 20355050)
- Plant Extracts inhibits the reaction [[Azoxymethane co-treated with Dextran Sulfate] results in increased expression of BIRC5 protein] (PMID 25449198)
- Plant Extracts inhibits the reaction [Excitatory Amino Acid Agonists results in increased expression of CAPN1 protein] (PMID 28315776)
- Plant Extracts inhibits the reaction [Excitatory Amino Acid Agonists results in increased expression of and results in increased cleavage of CASP12 protein] (PMID 28315776)
- Plant Extracts inhibits the reaction [manganese chloride results in increased cleavage of CASP12 protein] (PMID 26064043)
- Plant Extracts inhibits the reaction [[9,10-Dimethyl-1,2-benzanthracene co-treated with Croton Oil] results in increased cleavage of and results in increased activity of CASP3 protein] (PMID 16517061)
- Plant Extracts inhibits the reaction [Benzo(a)pyrene results in increased expression of CASP3 protein] (PMID 28032951)
- Plant Extracts inhibits the reaction [Carbon Tetrachloride results in increased expression of CASP3 protein] (PMID 23279844)
- Plant Extracts inhibits the reaction [Dextran Sulfate results in increased cleavage of CASP3 protein] (PMID 21989142)
- Plant Extracts inhibits the reaction [Lead results in increased activity of CASP3 protein] (PMID 20466044)
- Plant Extracts inhibits the reaction [manganese chloride results in increased cleavage of CASP3 protein] (PMID 26064043)
- Plant Extracts inhibits the reaction [Scopolamine results in increased expression of CASP3 mRNA] (PMID 26434561)
- Plant Extracts inhibits the reaction [sodium arsenite results in increased expression of CASP3 protein modified form] (PMID 27723467)
- salvianolic acid A inhibits the reaction [Plant Extracts results in increased expression of CASP3 protein] (PMID 23993977)
- TRP53 protein promotes the reaction [Plant Extracts inhibits the reaction [sodium arsenite results in increased expression of CASP3 protein modified form]] (PMID 27723467)
- Plant Extracts affects the reaction [Dietary Fats affects the expression of CAT protein] (PMID 31472226)
- [Plant Extracts co-treated with manganese chloride] results in increased expression of CAT protein (PMID 26064043)
- [Plant Extracts co-treated with Sodium Glutamate] results in increased activity of CAT protein (PMID 26319613)
- Plant Extracts inhibits the reaction [Acetaminophen results in decreased activity of CAT protein] (PMID 32677766)
- Plant Extracts inhibits the reaction [Benzo(a)pyrene results in decreased activity of CAT protein] (PMID 28032951)
- Plant Extracts inhibits the reaction [Benzoyl Peroxide results in decreased activity of CAT protein] (PMID 15629248)
- Plant Extracts inhibits the reaction [Buthionine Sulfoximine promotes the reaction [Cyclophosphamide results in decreased activity of CAT protein]] (PMID 21772021)
- Plant Extracts inhibits the reaction [Carbon Tetrachloride results in decreased activity of CAT protein] (PMID 17611085, 18482221, 23279844)
- Plant Extracts inhibits the reaction [Carbon Tetrachloride results in decreased expression of CAT protein] (PMID 23994094)
- Plant Extracts inhibits the reaction [Carbon Tetrachloride results in increased activity of CAT protein] (PMID 18022343)
- Plant Extracts inhibits the reaction [Chlorpyrifos results in decreased activity of CAT protein] (PMID 32120800)
- Plant Extracts inhibits the reaction [Cyclophosphamide results in decreased activity of CAT protein] (PMID 21772021)
- Plant Extracts inhibits the reaction [Cyclophosphamide results in decreased expression of CAT mRNA] (PMID 23542512)
- Plant Extracts inhibits the reaction [[cypermethrin co-treated with Chlorpyrifos] results in decreased activity of CAT protein] (PMID 15991261)
- Plant Extracts inhibits the reaction [Doxorubicin results in increased activity of CAT protein] (PMID 11530832)
- Plant Extracts inhibits the reaction [Ethanol results in decreased activity of CAT protein] (PMID 28797650)
- Plant Extracts inhibits the reaction [Hexachlorocyclohexane results in decreased activity of CAT protein] (PMID 11349524)
- Plant Extracts inhibits the reaction [[Lipopolysaccharides co-treated with Galactosamine] results in decreased expression of CAT protein] (PMID 30236599)
- Plant Extracts inhibits the reaction [Lipopolysaccharides results in decreased activity of CAT protein] (PMID 28137607)
- Plant Extracts inhibits the reaction [Malathion results in decreased activity of CAT protein] (PMID 32120800)
- Plant Extracts inhibits the reaction [quinalphos results in decreased activity of CAT protein] (PMID 24581381)
- Plant Extracts inhibits the reaction [Scopolamine results in increased activity of CAT protein] (PMID 27717698)
- Plant Extracts inhibits the reaction [sodium arsenite results in decreased activity of CAT protein] (PMID 19428342, 24478546)
- Plant Extracts promotes the reaction [sodium arsenite results in increased activity of CAT protein] (PMID 27723467)
- [Plant Extracts results in increased abundance of Cannabidiol] which results in increased expression of CCL1 mRNA (PMID 32400224)
- Plant Extracts inhibits the reaction [Dinitrochlorobenzene results in increased expression of CCL11 mRNA] (PMID 23133493)
- Plant Extracts inhibits the reaction [Dinitrochlorobenzene results in increased expression of CCL17 mRNA] (PMID 23454147)
- Plant Extracts inhibits the reaction [Dinitrochlorobenzene results in increased expression of CCL17 protein] (PMID 23454147)
- Plant Extracts inhibits the reaction [Dinitrochlorobenzene results in increased expression of CCL2 mRNA] (PMID 23133493)
- Plant Extracts inhibits the reaction [Lipopolysaccharides results in increased secretion of CCL2 protein] (PMID 31306686)
- [Sulindac co-treated with Plant Extracts] results in decreased expression of CCND1 protein (PMID 12351151)
- Plant Extracts inhibits the reaction [Dinitrochlorobenzene results in increased expression of CCR3 mRNA] (PMID 23133493)
- [Plant Extracts results in increased abundance of Cannabidiol] which results in increased expression of CD14 mRNA (PMID 32400224)
- Plant Extracts inhibits the reaction [Nitrogen Mustard Compounds results in decreased expression of CDH2 mRNA] (PMID 18572855)
- Plant Extracts inhibits the reaction [Nitrogen Mustard Compounds results in decreased expression of CDH2 protein] (PMID 18572855)
- Plant Extracts results in decreased expression of and results in decreased activity of CDK2 protein (PMID 21429724)
- Plant Extracts inhibits the reaction [sodium arsenite results in decreased expression of CDK4 protein] (PMID 27723467)
- [Plant Extracts co-treated with Glucaric Acid] inhibits the reaction [9,10-Dimethyl-1,2-benzanthracene results in increased expression of CDKN1A mRNA] (PMID 20103723)
- Plant Extracts inhibits the reaction [sodium arsenite results in increased expression of CDKN1A protein] (PMID 27723467)
- Plant Extracts inhibits the reaction [Dietary Fats results in increased expression of CEBPA mRNA] (PMID 22967722)
- Plant Extracts inhibits the reaction [[Azoxymethane co-treated with Dextran Sulfate] results in increased expression of CFLAR protein] (PMID 25449198)
- Plant Extracts inhibits the reaction [Scopolamine results in increased expression of CHRM1 mRNA] (PMID 26434561)
- Plant Extracts affects the expression of [CKM protein binds to CKB protein] (PMID 21378374)
- Plant Extracts inhibits the reaction [[Freund's Adjuvant co-treated with COL2A1 protein] results in decreased activity of GSR protein] (PMID 17216602)
- [Plant Extracts co-treated with Zymosan] results in decreased expression of COX2 protein (PMID 30481570)
- Plant Extracts inhibits the reaction [Zymosan results in increased expression of COX2 protein] (PMID 30481570)
- Plant Extracts inhibits the reaction [Dietary Fats results in decreased expression of CPT1A mRNA] (PMID 22967722)
- Plant Extracts inhibits the reaction [Diazepam results in increased expression of CREB1 protein modified form] (PMID 18585439)
- Plant Extracts inhibits the reaction [Benzoyl Peroxide results in decreased activity of CRYZ protein] (PMID 15629248)
- [Sulindac co-treated with Plant Extracts] results in decreased expression of CTNNB1 protein (PMID 12351151)
- [Plant Extracts results in increased abundance of Cannabidiol] which results in increased expression of CXCL1 mRNA (PMID 32400224)
- [Plant Extracts results in increased abundance of Cannabidiol] which results in increased expression of CXCL2 mRNA (PMID 32400224)
- Plant Extracts inhibits the reaction [Malathion results in increased expression of CYBB protein] (PMID 32120800)
- 3',4'-dimethoxyflavone inhibits the reaction [Plant Extracts results in increased activity of CYP1A1 protein] (PMID 21908763)
- 3',4'-dimethoxyflavone inhibits the reaction [Plant Extracts results in increased expression of CYP1A1 mRNA] (PMID 21908763)
- NR1I3 gene mutant form inhibits the reaction [Plant Extracts results in increased expression of CYP1A1 mRNA] (PMID 26115596)
- [NR1I3 gene mutant form results in decreased susceptibility to Plant Extracts] inhibits the reaction [Plant Extracts results in increased expression of CYP1A1 mRNA] (PMID 26115596)
- Plant Extracts inhibits the reaction [Benzo(a)pyrene results in increased expression of CYP1A1 protein] (PMID 20869020)
- Plant Extracts inhibits the reaction [[[dicyclanil co-treated with Diethylnitrosamine] results in increased expression of CYP1A1 mRNA] which results in increased abundance of Reactive Oxygen Species] (PMID 19182440)
- Plant Extracts inhibits the reaction [[Diethylnitrosamine co-treated with dicyclanil] results in increased expression of CYP1A1 mRNA] (PMID 19182440)
- Plant Extracts inhibits the reaction [Tetrachlorodibenzodioxin results in increased expression of CYP1A1] (PMID 22037238)
- Plant Extracts results in increased expression of and results in increased activity of CYP1A1 protein (PMID 21908763)
- [Plant Extracts results in increased abundance of Cannabidiol] which results in increased expression of CYP1A2 mRNA (PMID 33096940)
- [Ellagic Acid co-treated with Plant Extracts] inhibits the reaction [9,10-Dimethyl-1,2-benzanthracene results in increased expression of CYP1B1 mRNA] (PMID 20103723)
- [Glucaric Acid co-treated with Plant Extracts] inhibits the reaction [9,10-Dimethyl-1,2-benzanthracene results in increased expression of CYP1B1 mRNA] (PMID 20103723)
- [Resveratrol co-treated with Plant Extracts] inhibits the reaction [9,10-Dimethyl-1,2-benzanthracene results in increased expression of CYP1B1 mRNA] (PMID 20103723)
- Plant Extracts inhibits the reaction [quinalphos results in decreased expression of CYP26B1 mRNA] (PMID 24581381)
- NR1I3 gene mutant form inhibits the reaction [Plant Extracts results in increased expression of CYP2B10 mRNA] (PMID 26115596)
- [NR1I3 gene mutant form results in decreased susceptibility to Plant Extracts] inhibits the reaction [Plant Extracts results in increased expression of CYP2B10 mRNA] (PMID 26115596)
- [Plant Extracts results in increased abundance of Cannabidiol] which results in increased expression of CYP2B10 mRNA (PMID 33096940)
- [Plant Extracts results in increased abundance of Cannabidiol] which results in increased expression of CYP2C29 mRNA (PMID 33096940)
- [Plant Extracts results in increased abundance of Cannabidiol] which results in increased expression of CYP2C65 mRNA (PMID 33096940)
- [Plant Extracts results in increased abundance of Cannabidiol] which results in increased expression of CYP2C66 mRNA (PMID 33096940)
- Plant Extracts inhibits the reaction [Carbon Tetrachloride results in increased expression of CYP2E1 protein] (PMID 23279844, 23994094)
- Plant Extracts inhibits the reaction [Ethanol results in increased expression of and results in increased activity of CYP2E1 protein] (PMID 28797650)
- [Plant Extracts results in increased abundance of Cannabidiol] which results in increased expression of CYP3A11 mRNA (PMID 33096940)
- [Plant Extracts results in increased abundance of Cannabidiol] which results in increased expression of CYP3A4 mRNA (PMID 33096940)
- Plant Extracts inhibits the reaction [Excitatory Amino Acid Agonists results in increased expression of DDIT3 protein] (PMID 28315776)
- Plant Extracts inhibits the reaction [Malathion results in increased expression of DUOX1 protein] (PMID 32120800)
- Plant Extracts promotes the reaction [Indomethacin results in increased expression of EGF protein] (PMID 18237397)
- Plant Extracts inhibits the reaction [Dietary Fats results in increased expression of FABP4 mRNA] (PMID 22967722)
- Plant Extracts inhibits the reaction [Carbon Tetrachloride results in increased expression of FAS mRNA] (PMID 23279844, 23994094)
- [Plant Extracts results in increased abundance of Cannabidiol] which results in increased expression of FAS mRNA (PMID 32400224)
- Plant Extracts inhibits the reaction [Carbon Tetrachloride results in increased expression of FASL mRNA] (PMID 23279844, 23994094)
- [Plant Extracts results in increased abundance of Cannabidiol] which results in increased expression of FASL mRNA (PMID 32400224)
- Plant Extracts inhibits the reaction [Dietary Fats results in increased expression of FASN mRNA] (PMID 22967722, 30713255)
- Plant Extracts inhibits the reaction [Dietary Fats results in increased expression of FASN protein] (PMID 30713255)
- Plant Extracts results in decreased stability of and results in decreased expression of FBP1 mRNA (PMID 19028559)
- Plant Extracts inhibits the reaction [Dexamethasone results in increased expression of FBXO32 protein] (PMID 31706954)
- [Ellagic Acid co-treated with Plant Extracts] inhibits the reaction [9,10-Dimethyl-1,2-benzanthracene results in increased expression of FOS mRNA] (PMID 20103723)
- [Glucaric Acid co-treated with Plant Extracts] inhibits the reaction [9,10-Dimethyl-1,2-benzanthracene results in increased expression of FOS mRNA] (PMID 20103723)
- Plant Extracts inhibits the reaction [Carbon Tetrachloride results in increased expression of FOS protein] (PMID 20589743)
- Plant Extracts inhibits the reaction [Morphine results in increased expression of FOS protein] (PMID 12934646)
- [Resveratrol co-treated with Plant Extracts] inhibits the reaction [9,10-Dimethyl-1,2-benzanthracene results in increased expression of FOS mRNA] (PMID 20103723)
- Plant Extracts inhibits the reaction [ovalbumin-alum results in decreased expression of FOXP3 mRNA] (PMID 27884791)
- Plant Extracts inhibits the reaction [Dietary Fats results in increased expression of G6PC1 mRNA] (PMID 22967722)
- Plant Extracts inhibits the reaction [[sodium arsenite results in increased abundance of Arsenic Trioxide] which results in decreased expression of G6PC1 protein] (PMID 32226249)
- Plant Extracts inhibits the reaction [Benzoyl Peroxide results in decreased activity of G6PD protein] (PMID 15629248)
- Plant Extracts inhibits the reaction [[sodium arsenite results in increased abundance of Arsenic Trioxide] which results in decreased expression of G6PD protein] (PMID 32226249)
- Plant Extracts inhibits the reaction [[sodium arsenite results in increased abundance of Arsenic Trioxide] which results in decreased activity of GCK protein] (PMID 32226249)
- Plant Extracts inhibits the reaction [Hexachlorocyclohexane results in increased activity of GGT1 protein] (PMID 11349524)
- Plant Extracts inhibits the reaction [[cypermethrin co-treated with Chlorpyrifos] results in increased expression of GOT1 protein] (PMID 15991261)
- Plant Extracts affects the reaction [[Cholesterol, Dietary co-treated with Dietary Fats] results in increased activity of GPT protein] (PMID 32923658)
- Plant Extracts inhibits the reaction [Acetaminophen results in increased activity of GPT protein] (PMID 32677766)
- Plant Extracts inhibits the reaction [Carbon Tetrachloride results in increased activity of GPT protein] (PMID 24973642)
- Plant Extracts inhibits the reaction [[cypermethrin co-treated with Chlorpyrifos] results in increased expression of GPT protein] (PMID 15991261)
- Plant Extracts inhibits the reaction [Ethanol results in increased activity of GPT protein] (PMID 28797650)
- Plant Extracts inhibits the reaction [[Lipopolysaccharides co-treated with Galactosamine] results in increased expression of GPT protein] (PMID 30236599)
- Plant Extracts inhibits the reaction [Zearalenone results in increased expression of GPT protein] (PMID 17385802)
- Plant Extracts inhibits the reaction [Cyclophosphamide results in decreased expression of GPX1 mRNA] (PMID 23542512)
- Plant Extracts inhibits the reaction [[cypermethrin co-treated with Chlorpyrifos] results in decreased activity of GPX1 protein] (PMID 15991261)
- Plant Extracts inhibits the reaction [Ethanol results in decreased expression of GPX1 mRNA] (PMID 18992320)
- Plant Extracts inhibits the reaction [[Diethylnitrosamine co-treated with dicyclanil] results in increased expression of GPX2 mRNA] (PMID 19182440)
- Plant Extracts inhibits the reaction [Ethanol results in decreased expression of GPX4 mRNA] (PMID 18992320)
- Plant Extracts inhibits the reaction [Excitatory Amino Acid Agonists results in decreased expression of GSK3B protein] (PMID 31586550)
- Plant Extracts inhibits the reaction [Benzo(a)pyrene results in decreased activity of GSR protein] (PMID 28032951)
- Plant Extracts inhibits the reaction [Benzoyl Peroxide results in decreased activity of GSR protein] (PMID 15629248)
- Plant Extracts inhibits the reaction [Buthionine Sulfoximine promotes the reaction [Cyclophosphamide results in decreased activity of GSR protein]] (PMID 21772021)
- Plant Extracts inhibits the reaction [Cyclophosphamide results in decreased activity of GSR protein] (PMID 21772021)
- Plant Extracts inhibits the reaction [[cypermethrin co-treated with Chlorpyrifos] results in decreased activity of GSR protein] (PMID 15991261)
- Plant Extracts inhibits the reaction [Hexachlorocyclohexane results in decreased activity of GSR protein] (PMID 11349524)
- Plant Extracts inhibits the reaction [sodium arsenite results in decreased activity of GSR protein] (PMID 27723467)
- Plant Extracts inhibits the reaction [[Diethylnitrosamine co-treated with dicyclanil] results in increased expression of GSTM2 mRNA] (PMID 19182440)
- Plant Extracts inhibits the reaction [Malathion results in decreased expression of GZMB protein] (PMID 32120800)
- 2-(2-amino-3-methoxyphenyl)-4H-1-benzopyran-4-one inhibits the reaction [Plant Extracts results in increased expression of HMOX1 protein] (PMID 25449124)
- HMOX1 protein affects the reaction [Plant Extracts inhibits the reaction [Lipopolysaccharides results in increased expression of NOS2 protein]] (PMID 23352929)
- Plant Extracts inhibits the reaction [[Diethylnitrosamine co-treated with dicyclanil] results in increased expression of HMOX1 mRNA] (PMID 19182440)
- Plant Extracts inhibits the reaction [sodium arsenite results in increased expression of HMOX1 protein] (PMID 27723467)
- Plant Extracts promotes the reaction [Lipopolysaccharides results in increased expression of HMOX1 mRNA] (PMID 23352929)
- Plant Extracts promotes the reaction [Lipopolysaccharides results in increased expression of HMOX1 protein] (PMID 23352929)
- [Plant Extracts results in increased activity of NFE2L2 protein] which results in increased expression of HMOX1 mRNA (PMID 24646717)
- pyrazolanthrone inhibits the reaction [Plant Extracts results in increased expression of HMOX1 protein] (PMID 25449124)
- [Ellagic Acid co-treated with Plant Extracts] inhibits the reaction [9,10-Dimethyl-1,2-benzanthracene results in increased mutagenesis of HRAS gene] (PMID 20103723)
- [Glucaric Acid co-treated with Plant Extracts] inhibits the reaction [9,10-Dimethyl-1,2-benzanthracene results in increased mutagenesis of HRAS gene] (PMID 20103723)
